ACAT1
Type: protein
Organism: Homo sapiens
Identifier: P24752
Protein name: Acetyl-CoA acetyltransferase, mitochondrial

Curated causal relations that act on it:
- EGFR (Epidermal growth factor receptor) up-regulates the activity of ACAT1 by phosphorylation.
  Evidence (PMID 27867011; Homo sapiens): We found that purified EGFR and FGFR1 directly phosphorylate and activate ACAT1 ( xref ). We found that purified EGFR and FGFR1 directly phosphorylate and activate ACAT1 (XREF_FIG).
- FGFR1 (Fibroblast growth factor receptor 1) up-regulates the activity of ACAT1 by phosphorylation at Tyr407 (HALKQGEyGLASICN).
  Evidence (PMID 27867011; Homo sapiens, NCI-H1299 cell): Treatment with the FGFR1 inhibitor TKI258 in FGFR1-expressing H1299 cells led to decreased Y407 phosphorylation of ACAT1 in the mitochondrial fraction, where both ACAT1 and a fraction of FGFR1 were detected Inhibition of tetrameric ACAT1 by abolishing Y407 phosphorylation or AH treatment results in decreased ACAT1 activity,
- FLT3 (Receptor-type tyrosine-protein kinase FLT3) up-regulates the activity of ACAT1 by phosphorylation at Tyr407 (HALKQGEyGLASICN).
  Evidence (PMID 34289383; Homo sapiens, acute myeloid leukemia cell; in mitochondria): We previously reported that the mitochondrial fraction of FLT3 activates acetyl-CoA acetyltransferase ACAT1 in mitochondria via Y407 phosphorylation to acetylate and inhibit mitochondrial pyruvate dehydrogenase A (PDHA) and PDH phosphatase 1 (PDP1)